MNXR158059: 3-hydroxacyl-CoA dehydrogenase (22:0)

Reaction: 3-hydroxydocosanoyl-CoA + NAD(+) = 3-oxo-docosanoyl-CoA + NADH
Not balanced or not checked.

The same reaction in each source database:
- BiGG HADH220_x (3-hydroxacyl-CoA dehydrogenase (22:0)): H+ + Nicotinamide adenine dinucleotide - reduced + 3-oxo-docosanoyl-CoA = Nicotinamide adenine dinucleotide + 3-hydroxydocosanoyl-CoA
